One subsystem of Sco-GEM, a genome-scale metabolic model of Streptomyces coelicolor A3(2): 7 reactions and 8 genes.
The model file names no subsystems; reactions are grouped by the subsystem or pathway that their identifiers have in BiGG, VMH, KEGG or MetaCyc, so a group may be only a fragment of its pathway.

1. Isocitrate lyase, EC 4.1.3.1
   Isocitrate <-> Glyoxylate + Succinate  (cytoplasm)
   Genes: SCO0982
   Rhea 13248; KEGG R00479; MetaNetX MNXR100789

2. malate synthase, EC 2.3.3.9
   Acetyl-CoA + Glyoxylate + H2O -> Coenzyme A + H+ + L-Malate  (cytoplasm)
   Genes: SCO0983 or SCO6243
   Rhea 18184; KEGG R00472; MetaNetX MNXR101347

3. malic enzyme (NAD), EC 1.1.1.38
   L-Malate + Nicotinamide adenine dinucleotide -> CO2 + Nicotinamide adenine dinucleotide - reduced + Pyruvate  (cytoplasm)
   Genes: SCE59.10c [SCO2951] or 2SC7G11.23 [SCO5261]
   Rhea 12656; KEGG R00214; MetaNetX MNXR101446

4. malic enzyme (NADP), EC 1.1.1.40
   L-Malate + Nicotinamide adenine dinucleotide phosphate -> CO2 + Nicotinamide adenine dinucleotide phosphate - reduced + Pyruvate  (cytoplasm)
   Genes: 2SC7G11.23 [SCO5261]
   Rhea 18256; KEGG R00216; MetaNetX MNXR101443

5. inorganic diphosphatase, EC 3.6.1.1
   H2O + Diphosphate -> H+ + 2 Phosphate  (cytoplasm)
   Genes: SCO3409 or hppA [SCO3547]
   Rhea 24579; KEGG R00004; MetaNetX MNXR100808

6. phosphoenolpyruvate carboxylase, EC 4.1.1.31
   CO2 + H2O + Phosphoenolpyruvate -> H+ + Oxaloacetate + Phosphate  (cytoplasm)
   Genes: SCO3127
   Rhea 23075; KEGG R00345; MetaNetX MNXR103096

7. Phosphoenolpyruvate carboxykinase (ATP), EC 4.1.1.49
   ATP + Oxaloacetate -> ADP + CO2 + Phosphoenolpyruvate  (cytoplasm)
   KEGG R00341; MetaNetX MNXR103099

Genes: SCO0982, SCO0983, SCO6243, SCE59.10c, 2SC7G11.23, SCO3409, hppA, SCO3127

Subsystem: Anaplerotic Reactions